Cetocycline hydrochloride (USAN)
KEGG drug D03451

Properties:
- Formula: C22H21NO7. HCl
- Exact mass: 447.1085
- Mol weight: 447.86

Efficacy:
- Antibacterial

Class:
- Antibacterial
- DG01197  Tetracycline antibiotic

Classification:
- Drug groups > Antibacterial > DG01197  Tetracycline antibiotic
- Antimicrobials > Antibacterials > Protein biosynthesis inhibitor > Tetracycline

Cross-references:
- CAS: 53274-41-2 56433-46-6
- PubChem: 17397591
- LigandBox: D03451
- NIKKAJI: J244.438K
